ZACN (zinc activated ligand-gated ion channel)
Signalling relations curated in SPIKE. Organism: Homo sapiens.

- Interacts with: IPO5 [PMID 15507604]; KPNA2 [PMID 15507604]; GADD45GIP1 (Y2H) [PMID 12482659]; PATZ1 (Y2H) [PMID 12482659]; MAN2B1 [PMID 12482659]; TINAGL1 (Y2H) [PMID 12482659]; KPNB1 [PMID 15507604]; TNPO1 [PMID 15507604]